Organism: Parafrankia sp. (strain EAN1pec)

Member: Peroxynitrite isomerase, gene Franean1_6164, UniProt A8LDK0, EC 5.99.-.-
  peroxynitrite => nitrate [RHEA:63116]
  Cofactors: heme b
  Function: Heme-binding protein able to scavenge peroxynitrite and to protect free L-tyrosine against peroxynitrite-mediated nitration, by acting as a peroxynitrite isomerase that converts peroxynitrite to nitrate. Therefore, this protein likely plays a role in peroxynitrite sensing and in the detoxification of reactive nitrogen and oxygen species (RNS and ROS, respectively). Is able to bind nitric oxide (NO) in vitro, but may act as a sensor of peroxynitrite levels in vivo.
  Evidence for the pathway: by sequence model

Pathway: Nitrogen metabolism in Parafrankia sp. (strain EAN1pec).
